Hyperglycinemia, Non-Ketotic (SMP0000485, PW000461)

Organism: Homo sapiens
Category: Metabolite Pathway / Disease

Reactions
1. Betaine + Homocysteine => Dimethylglycine + L-Methionine; in Cytosol
2. Water + Dimethylglycine => Sarcosine + Formaldehyde; catalyst: Dimethylglycine dehydrogenase, mitochondrial (DMGDH); EC 1.5.8.4; in Mitochondrion
3. Water + Sarcosine => Glycine + Formaldehyde; catalyst: Sarcosine dehydrogenase, mitochondrial (SARDH); EC 1.5.8.3; in Mitochondrial Matrix
4. Acetyl-CoA + Glycine => Coenzyme A + L-2-Amino-3-oxobutanoic acid; catalyst: 2-amino-3-ketobutyrate coenzyme A ligase, mitochondrial (GCAT); EC 2.3.1.29; in Mitochondrial Matrix
5. L-2-Amino-3-oxobutanoic acid => Carbon dioxide + Aminoacetone; in Mitochondrial Inner Membrane
6. Oxygen + Water + Aminoacetone => Ammonia + Hydrogen peroxide + Pyruvaldehyde; catalyst: Amine oxidase [flavin-containing] A (MAOA); EC 1.4.3.4; in Mitochondrial Outer Membrane
7. NAD + Pyruvaldehyde => Water + Pyruvic acid + NADH; catalyst: Aldehyde dehydrogenase, mitochondrial (ALDH2); EC 1.2.1.3; in Mitochondrial Matrix
8. Glycine + Pyruvic acid <=> L-Alanine + Glyoxylic acid; catalyst: Serine--pyruvate aminotransferase (AGXT); in Mitochondrion
9. Succinyl-CoA + Glycine => Coenzyme A + 5-Aminolevulinic acid; catalyst: 5-aminolevulinate synthase, nonspecific, mitochondrial (ALAS1); EC 2.3.1.37; in Mitochondrion
10. Glycine + L-Arginine <=> Orotidylic acid + Guanidoacetic acid; catalyst: Glycine amidinotransferase, mitochondrial (GATM); EC 2.1.4.1; in Mitochondrion
11. S-Adenosylhomocysteine + Guanidoacetic acid => Creatine + S-Adenosylmethionine; catalyst: Guanidinoacetate N-methyltransferase (GAMT); EC 2.1.1.2; in Cytosol
12. Glycine + Glycyl-tRNA + Adenosine triphosphate => Adenosine monophosphate + Glycyl-tRNA(Gly) + Pyrophosphate; catalyst: Glycine--tRNA ligase (GARS1); EC 6.1.1.14; in Cytoplasm
13. S-Adenosylhomocysteine + Sarcosine <=> Glycine + S-Adenosylmethionine; catalyst: Glycine N-methyltransferase (GNMT); EC 2.1.1.20; in Cytosol
14. Adenosine triphosphate + Glyceric acid <=> Adenosine diphosphate + 3-Phosphoglyceric acid; catalyst: Glycerate kinase (GLYCTK); EC 2.7.1.31; in Cytosol
15. NAD + 3-Phosphoglyceric acid <=> NADH + Phosphohydroxypyruvic acid; catalyst: D-3-phosphoglycerate dehydrogenase (PHGDH); EC 1.1.1.95; in Cytosol
16. Phosphohydroxypyruvic acid + L-Glutamic acid <=> Oxoglutaric acid + Phosphoserine; catalyst: Phosphoserine aminotransferase (PSAT1); EC 2.6.1.52; in Cytosol
17. Phosphoserine + Water => Phosphate + L-Serine; catalyst: Phosphoserine phosphatase (PSPH); EC 3.1.3.3; in Cytosol
18. L-Serine + Homocysteine => Water + L-Cystathionine; in Cytosol
19. L-Cystathionine + Water => L-Cysteine + Ammonia + 2-Ketobutyric acid; catalyst: Cystathionine gamma-lyase (CTH); EC 4.4.1.1; in Cytosol
20. L-Serine + Pyruvic acid <=> Hydroxypyruvic acid + L-Alanine; catalyst: Serine--pyruvate aminotransferase (AGXT); in Mitochondrion
21. L-Serine => D-Serine; catalyst: Serine racemase (SRR); in Cytosol
22. Adenosine triphosphate + L-Serine + L-Seryl-tRNA => Adenosine monophosphate + L-Seryl-tRNA(Ser) + Pyrophosphate; catalyst: Serine--tRNA ligase, cytoplasmic (SARS1); EC 6.1.1.11; in Cytoplasm
23. L-Serine <=> Ammonia + Pyruvic acid; catalyst: L-serine dehydratase/L-threonine deaminase (SDS); in Cytosol
24. Tetrahydrofolic acid + L-Serine <=> Glycine + 5,10-Methylene-THF + Water; catalyst: Serine hydroxymethyltransferase, cytosolic (SHMT1); EC 2.1.2.1; in Cytosol
25. 5,10-Methylene-THF + Glycine + Water <=> L-Serine + Tetrahydrofolic acid; catalyst: Serine hydroxymethyltransferase, mitochondrial (SHMT2); EC 2.1.2.1; in Mitochondrial Matrix
26. 8-[(Aminomethyl)sulfanyl]-6-sulfanyloctanoic acid + Tetrahydrofolic acid => Ammonia + Dihydrolipoate + 5,10-Methylene-THF; catalyst: Aminomethyltransferase, mitochondrial (AMT); EC 2.1.2.10; in Mitochondrion
27. NAD + Dihydrolipoate => (R)-lipoic acid + NADH; catalyst: Dihydrolipoyl dehydrogenase, mitochondrial (DLD); EC 1.8.1.4; in Mitochondrion
28. (R)-lipoic acid + Glycine => Carbon dioxide + 8-[(Aminomethyl)sulfanyl]-6-sulfanyloctanoic acid; catalyst: Glycine dehydrogenase [decarboxylating], mitochondrial (GLDC); EC 1.4.4.2; in Mitochondrion

Linked pathways
Gluconeogenesis (SMP0000128) via 3-Phosphoglyceric acid; Sphingolipid Metabolism (SMP0000034) via L-Serine; Glycolysis (SMP0000040) via 3-Phosphoglyceric acid; Pyruvate Metabolism (SMP0000060) via Pyruvic acid; Cysteine Metabolism (SMP0000013) via L-Cysteine

Proteins
Glycine N-methyltransferase (GNMT, Q14749); Amine oxidase [flavin-containing] A (MAOA, P21397); Serine racemase (SRR, Q9GZT4); Phosphoserine aminotransferase (PSAT1, Q9Y617); Glycine dehydrogenase [decarboxylating], mitochondrial (GLDC, P23378); Glycerate kinase (GLYCTK, Q8IVS8); Cystathionine gamma-lyase (CTH, P32929); Glycine--tRNA ligase (GARS1, P41250); Phosphoserine phosphatase (PSPH, P78330); Serine--tRNA ligase, cytoplasmic (SARS1, P49591); 2-amino-3-ketobutyrate coenzyme A ligase, mitochondrial (GCAT, O75600); Dihydrolipoyl dehydrogenase, mitochondrial (DLD, P09622); Dimethylglycine dehydrogenase, mitochondrial (DMGDH, Q9UI17); Aldehyde dehydrogenase, mitochondrial (ALDH2, P05091); 5-aminolevulinate synthase, nonspecific, mitochondrial (ALAS1, P13196); Glycine amidinotransferase, mitochondrial (GATM, P50440); D-3-phosphoglycerate dehydrogenase (PHGDH, O43175); L-serine dehydratase/L-threonine deaminase (SDS, P20132); Guanidinoacetate N-methyltransferase (GAMT, Q14353); Aminomethyltransferase, mitochondrial (AMT, P48728); Serine hydroxymethyltransferase, cytosolic (SHMT1, P34896); Sarcosine dehydrogenase, mitochondrial (SARDH, Q9UL12); Serine hydroxymethyltransferase, mitochondrial (SHMT2, P34897); Serine--pyruvate aminotransferase (AGXT, P21549)

Metabolites
(R)-lipoic acid; 2-Ketobutyric acid; 3-Phosphoglyceric acid; 5,10-Methylene-THF; 5-Aminolevulinic acid; 8-[(Aminomethyl)sulfanyl]-6-sulfanyloctanoic acid; Acetyl-CoA; Adenosine diphosphate; Adenosine monophosphate; Adenosine triphosphate; Aminoacetone; Ammonia; Carbon dioxide; Coenzyme A; Creatine; D-Serine; Dihydrolipoate; Dimethylglycine; Formaldehyde; Glyceric acid; Glycine; Glyoxylic acid; Guanidoacetic acid; Homocysteine; Hydrogen peroxide; Hydroxypyruvic acid; L-2-Amino-3-oxobutanoic acid; L-Alanine; L-Arginine; L-Cystathionine; L-Cysteine; L-Glutamic acid; L-Methionine; L-Serine; NAD; NADH; Orotidylic acid; Oxoglutaric acid; Oxygen; Phosphate; Phosphohydroxypyruvic acid; Phosphoserine; Pyrophosphate; Pyruvaldehyde; Pyruvic acid; S-Adenosylhomocysteine; S-Adenosylmethionine; Sarcosine; Succinyl-CoA; Tetrahydrofolic acid; Water; Betaine

Summary
Nonketotic hyperglycinemia (GCE) is a rare inborn error of metabolism (IEM) and autosomal recessive disorder caused by a defective GLDC gene. GLDC encodes for the enzymes involved in the conversion of glycine to CO2, NH3 and hydroxymethyltetrahydrofolic acid. Most patients have abnormally low oxalate excretion in the urine. Other symptoms start presenting in the first few days of life and include lethargy, hypotonia, and myoclonic jerks, and progressing to apnea. GCE often leads to death, and those who regain spontaneous respiration develop intractable seizures and profound mental retardation. Currently there is no cure for Nonketotic hyperglycinemia therefore treatment involves managing symptoms. Frequency for Nonketotic hyperglycinemia has not been documented worldwide.

References
PMID 11592811, PMID 1943691, PMID 3418353, PMID 3387449, PMID 1886775, PMID 8561277, PMID 3582651, PMID 3562250, PMID 10712613, PMID 14702039, PMID 10591208, PMID 10767172, PMID 11231903, PMID 10444331